Deoxypumiloside (cpd16528) in ModelSEED biochemistry

formula C26H28N2O8, charge 0, mass 496.0; SMILES C=C[C@H]1[C@H](O[C@@H]2O[C@H](CO)[C@@H](O)[C@H](O)[C@H]2O)OC=C2C(=O)N3Cc4cc5ccccc5nc4[C@@H]3C[C@H]21; InChIKey BNDDTTIRGZIQSE-ZEZHKYRDSA-N

KEGG C16725; MetaCyc CPD-15043

Formed in:
- Camptothecin => Deoxypumiloside (rxn12134)
Consumed in:
- Deoxypumiloside => Pumiloside (rxn12133)
- Deoxypumiloside => D-Glucose + Camptothecin (rxn41051)